The Chloride Carrier/Channel (ClC) Family (TC 2.A.49)
=====================================================

Transporter Classification Database family. Class 2: Electrochemical Potential-driven Transporters; subclass 2.A: Porters (uniporters, symporters, antiporters).

The ClC family is a large family consisting of thousands of sequenced proteins derived from Gram-negative and Gram-positive bacteria, archaea, and all kinds of eukaryotes. These proteins are essentially ubiquitous, although they are not encoded within the genomes of several prokaryotes with small genomes. Sequenced proteins vary in size from 395 amino acyl residues (M. jannaschii) to 988 residues (humans). Many organisms contain multiple ClC family paralogues. For example, E. coli and Synechocystis both have two paralogues; mammals have nine paralogues, and C. elegans has at least five. Of the nine known members in mammals, mutations in three of the corresponding genes cause human diseases (Matulef and Maduke, 2007). MstE (1.A.26.1.2), CLC (2.A.49.6.1) and HlyC/CorC (HCC; 9.A.40.1.2) may all share a hydrophilic domain, and not all members of 9.A.40 have a transmembrane region. ClC family members may be able to transport a variety of anions inclluding nitrate (Kumar et al. 2022). CLCs are involved in cell growth, proliferation, and cell cycle, and they may be involved in prostate cancer (PCa). Silencing CLCN2 or CLCN6 exerts inhibitory effects on energy metabolism in PCa (Luo et al. 2022).

The ClC transport protein family consists of H+-gated Cl- channels, H+/Cl- antiporters and H+/NO3- antiporters. The pore is obstructed at its external opening by a glutamate side-chain which acts as a gate for Cl- passage in channels and as the H+ binding site for H+ exchange. The activity of ClC-2, a genuine Cl- channel, has a biphasic response to extracellular pH with activation by moderate acidification followed by abrupt channel closure at pH values lower than 7. A sensor couples extracellular acidification to closure of the channel, an extracellularly-facing histidine (His5320 at the N-terminus of transmembrane helix Q (Niemeyer et al. 2009). Neutralization leads to channel closure in a cooperative manner. Acidification-dependent activation of ClC-2 is voltage-dependent and probably mediated by protonation of pore gate glutamate 207. Intracellular Cl- acts as a voltage-independent modulator, regulating the pKa of the protonatable residue. Voltage dependence of ClC-2 occurs by hyperpolarization-dependent penetration of protons from the extracellular side to neutralize the glutamate gate deep within the channel, allowing Cl- efflux. This is reminiscent of a partial exchanger cycle, suggesting that the ClC-2 channel evolved from its transporter counterparts (Niemeyer et al. 2009).

The nine mammalian ClC isoforms differ in tissue distribution and subcellular localization. Some of these are plasma membrane Cl- channels, which play important roles in transepithelial transport and in dampening muscle excitability. Other ClC proteins localize mainly to the endosomal-lysosomal system where they may facilitate luminal acidification or regulate luminal chloride concentration. All vesicular ClCs may be Cl-/H+-exchangers, as shown for the endosomal ClC-4, -5 and -7 proteins. Human diseases include myotonia, renal salt wasting, kidney stones, deafness, blindness, male infertility, leukodystrophy, osteopetrosis, lysosomal storage disease and defective endocytosis (Jentsch, 2008). CLC channels display two different types of 'gates,' 'protopore' gates that open and close the two pores of a CLC dimer independently of each other, and common gates that act on both pores simultaneously (Ludwig et al. 2013). The chloride and proton pathways have been identified and proposed, the latter involving a 'water wire' (Han et al. 2013). The CLC superfamily genes in tea plants (Camellia sinensis) have been identifed and examined (Xing et al. 2020).

Two gating mechanisms control the opening and closing of Cl- channels in this family: fast gating, which regulates opening and closing of the individual pores in each subunit of the dimeric transporter, and slow (or common) gating, which simultaneously controls gating of both subunits. Yu et al. 2015 found that intracellularly applied Cd2+ reduces the current of CLC-0 because of its inhibition on the slow gating. They identified CLC-0 residues C229 and H231, located at the intracellular end of the transmembrane domain near the dimer interface, as the Cd2+-coordinating residues. Inhibition of the current of CLC-0 by Cd2+ was enhanced by mutation of I225W and V490W at the dimer interface.

Methanococcus jannaschii and Saccharomyces cerevisiae only have one ClC family member each. With the exception of the large Synechocystis paralogue, bacterial proteins are usually small (395-492 residues) while eukaryotic proteins are usually larger (687-988 residues). These proteins exhibit 12 putative transmembrane α-helical spanners (TMSs) and appear to be present in the membrane as homodimers. A 12 TMS topology with the N- and C-termini in the cytoplasm was suggested.

The structure of the E. coli EriC (TC #2.A.49.5.1) ClC family member has been reported at 3.0 Å resolution (Dutzler et al., 2002; Mindell et al., 2001). Two identical water-filled pores, each within a single subunit of the dimeric channel complex were revealed. Each subunit consists of two roughly repeated halves that span the membrane with 5 TMSs each and opposite orientations in the membrane. This antiparallel architecture defines a selectivity filter in which Cl- is stabilized by electrostatic interactions with α-helix dipoles and chemical coordination with nitrogen and hydroxyl groups in the protein. This protein has been shown to mediate the extreme acid resistance response (Iyer et al., 2002). Thus, E. coli is proposed to use either one of its two ClC channels as electrical shunts for an outwardly directed virtual pump that is linked to amino acid decarboxylation (Iyer et al., 2002). The crystal structure of a eukaryotic CLC transporter defines an intermediate state in the transport cycle (Feng et al., 2010).

The E. coli EriC (also called ClC-ecl) has been studied leading to the conclusion that it is not a simple channel, but instead catalyzes Cl-:H+ antiport with a stoichiometry of 2.1. They can thus function as carriers (Accardi and Miller, 2004). The authors note that the eukaryotic ClC-0, ClC-1 and ClC-2 are unambiguously Cl--selective channels which display proton-dependent gating but show no indication of H+ permeability. Moreover, they note that the 3-D structure published by Dutzler et al. (2002, 2003) does not actually show a transmembrane pore. A conserved glutamate, when mutated in ClC-0 or ClC-1 eliminates the normal pH-dependency of the Cl- flux, while in EriC, this glutamate, E148, may provide the pathway for the proton. E148A or E148Q mutants do not transport H+ but do transport Cl- in an uncoupled process.

Kieseritzky and Knapp (2011) modeled four stable buried waters into both subunits of the wild type E.coli CIC channel (EClC). They form a 'water wire' connecting Glu-203 with the chloride at the central site, which in turn connects to Glu-148, the hypothetical proton exit site. Assuming the transient production of hydrochloride in the central chloride binding site of EClC, the water wire could establish a transmembrane proton transport pathway starting from Glu-203 all the way downstream onto Glu-148. EClC evolves through states involving up to two excess protons and between one and three chlorides, which fulfill the experimentally observed 2:1 stoichiometry. Y445F and E203H mutants of EClC can operate similarly, thus explaining why they exhibit almost WT activity. The proposed mechanism thus involves coupled chloride-proton transport (Kieseritzky and Knapp, 2011).

Mutating a 'gating glutamate' (Glu-224 in ClC-4 and Glu-211 in ClC-5) converted these exchangers into anion conductances, as did the neutralization of another, intracellular 'proton glutamate' in ecClC-1 (Zdebik et al., 2007). Neutralizing the proton glutamate of ClC-4 (Glu-281) and ClC-5 (Glu-268) abolished Cl- and H+ transport although surface expression was unchanged. Uncoupled Cl- transport could be restored in the ClC-4 (E281A) and ClC-5 (E268A) proton glutamate mutants by neutralizing the gating glutamates, suggesting that wild type proteins transport anions only when protons are supplied through a cytoplasmic H+ donor. Each monomeric unit of the dimeric protein is able to carry out Cl-/H+ exchange independently of the activity of the neighboring subunit. NO3- or SCN- transport is partially uncoupled from H+ countertransport but still depends on the proton glutamate. Thus, Cl-/H+ exchange catalyzed by the endosomal ClC-4 and -5 proteins apparently relies on proton delivery from an intracellular titratable residue at position 268 (ClC-5).

Picollo and Pusch (2005) and Scheel et al. (2005) have shown that endosomal ClC4 and ClC5 (both human disease proteins) are electrogenic Cl-/H+ antiporters, probably exhibiting a 2:1 stoichiometry. They showed that mutation of the conserved glutamate, aligning with that in EriC of E. coli abolished proton (but not chloride) transport. They confirmed that ClC-0, ClC-2, ClC-Ka function like channels. Thus, a single residue can convert a channel to a carrier. It seems that point mutations can create ‘broken channels’ out of these carriers. Because Cl-:H+ antiporters function with subunit cross-linking, large quaternary rearrangements, such as those known to occur for 'common gating' in ClC channels, are probably not necessary for the ion transport cycle (Nguitragool and Miller, 2007).

All eukaryotic ClC channels so far examined contain two C-terminal CBS domains, each of 50 residue. CBS domains are found in various globular proteins. The Torpedo ClC-0 and the E. coli YadQ have been reported to have two channels and function by a double barrelled mechanism, one per subunit. Some evidence suggests that for ClC-0, ClC-1 and ClC-2, each subunit bears a single channel, and the association of the subunits of these channel proteins to form homo- or heterodimers does not alter their conductance properties.

The CLC family is formed by two, not so distinct, sub-classes of membrane transport proteins: Cl- channels and H+/Cl- exchangers (Accardi and Picollo, 2010). All CLC's are homodimers with each monomer forming an individual Cl- permeation pathway which appears to be largely unaltered in the two CLC sub-classes. Key residues for ion binding and selectivity are also highly conserved. Most CLC's have large cytosolic carboxy-terminal domains containing two cystathionine beta-synthetase (CBS) domains. The C-termini are critical regulators of protein trafficking and directly modulate Cl- by binding intracellular ATP, H+ or oxidizing compounds.

All functionally characterized members of the ClC family transport chloride, some in a voltage-regulated process. These channels serve a variety physiological functions (cell volume regulation; membrane potential stabilization; signal transduction; transepithelial transport, etc.). Different homologues in humans exhibit differing anion selectivities, i.e., ClC-4 and ClC-5 share a NO3- > Cl- > Br- > I- conductance sequence, while ClC-3 has an I- > Cl- selectivity.

The ClC-4 and ClC-5 channels/carriers and others exhibit outward rectifying currents with currents only at voltages more positive than +20mV. Some but not other ClC channels are permeable to the low conductance blockers, I- and SCN-. ClCα-1 has been studied in detail. ClO4- and SCN- are more permeant than Br-, NO3- or ClO3-, and the hydrophobic anions, benzoate and hexanoates, are more permeable than smaller anions such as BrO3-. It is clear that ClCs are not specific for chloride, but are general anion channels and carriers (Miller, 2006).

A genetic defect of ClC-5 in humans is the cause of Dent's disease. This protein is expressed in endosomes of the proximal tubule. Disruption of the corresponding clcn5 gene in mice causes proteinuria by reducing apical proximal tubular endocytosis. This delays internalization of the apical transporters NaPi-2 and NHE3 (Piwon et al., 2000). It has been suggested that it plays a role in acidification of both endocytic and exocytic vesicles involved in protein trafficking.

Plants need nitrate for growth and store most of it in the central vacuole. Some members of the ClC family, such as the torpedo-fish ClC-0 and mammalian ClC-1, are anion channels, whereas the E. coli EriC and mammalian ClC-4 and ClC-5 are Cl-/H+ exchangers. Some plant members of the ClC family may be anion channels involved in nitrate homeostasis. However, Arabidopsis thaliana ClCa is localized to the tonoplast membrane of the plant vacuole. De Angeli et al. (2006) have demonstrated that ClCa is able to accumulate nitrate in the vacuole and behaves as a NO3-/H+ exchanger.

Feng et al. 2010 have determined the structure of a eukaryotic CLC transporter from the red alga (Rhodophyta) at 2.5 angstrom resolution. Cytoplasmic cystathionine beta-synthase (CBS) domains are strategically positioned to regulate the ion-transport pathway, and many disease-causing mutations in human CLCs reside on the CBS-transmembrane interface. Comparison with prokaryotic CLC shows that a gating glutamate residue changes conformation and suggests a basis for 2:1 Cl-/H+ exchange and a simple mechanistic connection between CLC channels and transporters.

Six ClC-type chloride channel genes have been identified in Caenorhabditis elegans, termed clh-1 through clh-6, but clh-2, clh-3, and clh-4 may code for multiple channel variants (Nehrke et al. 2000). CLH-5 is expressed ubiquitously, CLH-6 is expressed mainly in nonneuronal cells, and the remaining isoforms vary from those restricted to a single cell to those expressed in over a dozen cells of the nematode. Both CLH-1 and CLH-3b produced strong, inward-rectifying chloride currents similar to those arising from mammalian ClC2, but which operate over different voltage ranges.

In eukaryotes, ClC proteins play a role in the stabilization of membrane potential, epithelial ion transport, hippocampal neuroprotection, cardiac pacemaker activity and vesicular acidification. Moreover, mutations in the genes encoding ClC proteins can cause genetic disease in humans (Abeyrathne et al. 2016). In prokaryotes, the Cl-/H+ antiporters, such as ClC-ec1 found in Escherichia coli promote proton expulsion in the extreme acid-resistance response common to enteric bacteria. Structural features include a complicated transmembrane topology with 18 α-helices in each subunit and an anion-coordinating region in each subunit. Several different approaches such as X-ray crystallography, NMR, biochemical studies, and molecular dynamics simulations have been applied to the study of ClC proteins (Abeyrathne et al. 2016).

ClC proteins mediate the movement of Cl- across the membrane. In eukaryotes, ClC proteins play roles in membrane potential stabilization, epithelial ion transport, hippocampal neuroprotection, cardiac pacemaker activity and vesicular acidification, and mutations in the genes encoding ClC proteins can cause genetic disease in humans (Abeyrathne et al. 2016). In prokaryotes, the Cl-/H+ antiporters, such as ClC-ec1 found in Escherichia coli promote proton expulsion in the extreme acid-resistance response common to enteric bacteria. Structural and functional studies of the prokaryotic protein have revealed unique structural features, including a complicated transmembrane topology with 18 alpha-helices in each subunit with a central anion-coordinating region. Several different approaches such as X-ray crystallography, NMR, biochemical studies, and molecular dynamics simulations have been applied to the study of ClC proteins.

ClCs are expressed in both plasma and intracellular membranes of cells from almost all eukaryotic organisms. ClC proteins form transmembrane dimers, in which each monomer displays independent ion conductance. Eukaryotic members possess a large cytoplasmic domain containing two CBS domains involved in transport modulation. ClC proteins function as either Cl- channels or Cl-/H+ exchangers, although all ClC proteins probably share the same basic architecture (Poroca et al. 2017). ClC channels have two gating mechanisms: a relatively well-studied fast gating mechanism, and a poorly studied slow gating mechanism. ClCs are involved in a wide range of physiological processes, including regulation of the resting membrane potential in skeletal muscle, facilitation of transepithelial Cl- reabsorption in kidneys, and control of pH and Cl- concentration in intracellular compartments through coupled Cl-/H+ exchange mechanisms. Several inherited diseases result from C1C gene mutations, including myotonia congenita, Bartter's syndrome (types 3 and 4), Dent's disease, osteopetrosis, retinal degeneration, and lysosomal storage diseases (Poroca et al. 2017).

CLC anion transporters are found in all phyla and form a gene family of eight members in mammals. Two CLC proteins, each of which completely contains an ion translocation parthway, assemble to homo- or heteromeric dimers that sometimes require accessory β-subunits for function (Jentsch and Pusch 2018). CLC proteins can be anion channels or anion/proton exchangers. Structures of these two CLC protein classes are surprisingly similar. Extensive structure-function analyses have identified residues involved in ion permeation, anion-proton coupling and gating. In mammals, ClC-1, -2, -Ka/-Kb are plasma membrane Cl- channels, whereas ClC-3 through ClC-7 are 2Cl-/H+-exchangers in endolysosomal membranes. Biological roles of CLCs were mostly studied in mammals, but also in plants and model organisms like yeast and Caenorhabditis elegans. CLC Cl- channels have roles in the control of electrical excitability, extra- and intracellular ion homeostasis, and transepithelial transport, whereas anion/proton exchangers influence vesicular ion composition and impinge on endocytosis and lysosomal function. The surprisingly diverse roles of CLCs are highlighted by human and mouse disorders elicited by mutations in their genes. These pathologies include neurodegeneration, leukodystrophy, mental retardation, deafness, blindness, myotonia, hyperaldosteronism, renal salt loss, proteinuria, kidney stones, male infertility, and osteopetrosis. Jentsch and Pusch 2018 reviewed all aspects of CLC proteins with emphasis on biophysical structure-function analyses and on the cell biological and organismal roles of mammalian CLCs in disease. They can be chloride conducting channels and proton-chloride antiporters. All members in this family consist of two identical protein subunits, and each subunit forms an independent ion-transport pathway, a structural architecture known as 'double barrel.' These CLC proteins serve biological functions ranging from membrane excitability and cell volume regulation to acidification of endosomes (Kwon et al. 2022).

Note: The ClC family was previously given the TC# 1.A.11.

The generalized transport reaction catalyzed by carriers of the ClC family is:

2 Anions (in) + H+ (out) ⇌ 2 Anions (out) + H+ (in).

The generalized transport reaction catalyzed by channels of the ClC family is:

Anion (in) ⇌ Anion (out)